lateral cell membrane
Organism: Homo sapiens
Source: UniProt_location, locational category of intercellular communication
Parent category: plasma membrane

Members (18):
AKAP7, ANXA1, CEACAM1, EPCAM, GNA12, GPSM2, KCNB1, MARK2, MPP7, MTCL1, NUMA1, POPDC1, PPP2R1A, SLC22A1, SLC26A5, SLC26A7, TBCD, TMEM114